MNXR183346: 11-oxo-beta-amyrin,NADPH:oxygen oxidoreductase (30-hydroxylating)

Reaction: 11-oxo-beta-amyrin (MNXM1371460) + H(+) (MNXM1) + O2 (MNXM735438) + NADPH (MNXM738702) = NADP(+) (MNXM5) + 30-hydroxy-11-oxo-beta-amyrin (MNXM734948) + H2O (WATER)
Mass and charge balanced.
Compounds:
- 11-oxo-beta-amyrin (MNXM1371460; chebi:63184), C30H48O2, charge 0, SMILES CC1(C)CC[C@]2(C)CC[C@]3(C)C(=CC(=O)[C@@H]4[C@@]5(C)CC[C@H](O)C(C)(C)[C@@H]5CC[C@]43C)[C@@H]2C1
- H(+) (MNXM1; mnx:PROTON), H, charge 1, SMILES [H+]
- O2 (MNXM735438; chebi:15379), O2, charge 0, SMILES O=O
- NADPH (MNXM738702; chebi:57783), C21H26N7O17P3, charge -4, SMILES NC(=O)C1=CN([C@@H]2O[C@H](COP(=O)([O-])OP(=O)([O-])OC[C@H]3O[C@@H](N4C=NC5=C4N=CN=C5N)[C@H](OP(=O)([O-])[O-])[C@@H]3O)[C@@H](O)[C@H]2O)C=CC1
- NADP(+) (MNXM5; chebi:58349), C21H25N7O17P3, charge -3, SMILES NC(=O)C1=CC=C[N+]([C@@H]2O[C@H](COP(=O)([O-])OP(=O)([O-])OC[C@H]3O[C@@H](N4C=NC5=C4N=CN=C5N)[C@H](OP(=O)([O-])[O-])[C@@H]3O)[C@@H](O)[C@H]2O)=C1
- 30-hydroxy-11-oxo-beta-amyrin (MNXM734948; chebi:71576), C30H48O3, charge 0, SMILES CC1(C)[C@@H](O)CC[C@]2(C)[C@H]3C(=O)C=C4[C@@H]5C[C@@](C)(CO)CC[C@]5(C)CC[C@@]4(C)[C@]3(C)CC[C@@H]12
- H2O (WATER; mnx:WATER), H2O, charge 0, SMILES [H]O[H]
EC numbers: 1.14.13.173 (Transferred entry: 1.14.14.115)

The same reaction in each source database:
- ModelSEED rxn40147 (11-oxo-beta-amyrin,NADPH:oxygen oxidoreductase (30-hydroxylating)): NADPH + O2 + H+ + 11-Oxo-beta-amyrin = H2O + NADP + 30-Hydroxy-11-oxo-beta-amyrin
